acrylonitrile degradation II (MetaCyc pathway; reactions matched in BKMS-react)

- nitrilase (EC 3.5.5.1) [Arabidopsis thaliana NIT1, NIT2, NIT3, NIT4]; Arylacetonitrilase (EC 3.5.5.5); Aliphatic nitrilase (EC 3.5.5.7): Acrylonitrile + 2 H2O <=> Acrylic acid + Ammonia
   note: The enzyme preferentially hydrolyses aliphatic nitriles, some of which are apparently not substrates for other known nitrilases (EC 3.5.5.1). Substrates include crotononitrile, acrylonitrile and glutaronitrile.  This reaction is different from EC 3.5.5.1 in that the substrates for this reaction must be aliphatic. ; natural substrates
   ids: KEGG R05358; MetaCyc R309-RXN; BRENDA BS18111
Gene names in square brackets are Swiss-Prot proteins with that EC number.